Caption: Proposed model of iron-induced effects in gynecological cells. (a) FAC treatment leads to the activation of MAPK through which it mediates effects on LC3-II/autophagy in an ATG5/7-dependent, beclin-1/hVps34-independent, and Ras-independent manner. In addition, FAC modulates lysosome abundance in a Ras-independent pathway. Further, reduction of the cell death response was altered by U0126, an inhibitor of MAPK. (b) Ras-dependent changes in HO-1 were observed in T80 cells treated with FAC. HO-1 overexpression leads to decreased cell survival in T80 cells. (c) In HEY cells, DFO (an iron chelating agent) leads to induction of apoptosis, whereas FAC induces a necrotic cell death response. Increased cell survival was observed upon cotreatment of FAC and DFO in HEY, TOV21G, and TOV112D cells
Paper: Iron modulates cell survival in a Ras- and MAPK-dependent manner in ovarian cells. K A Bauckman, et al. Cell Death Dis. 2013 Apr;4(4):e592. PMC3668627, F8
Pathway figure: Proposed model of iron-induced effects in gynecological cells
